Histidinol dehydrogenase (hisD, PA4448); also called HDH

Organism: Pseudomonas aeruginosa PAO1
General function: Involved in oxidoreductase activity
Specific function: Catalyzes the sequential NAD-dependent oxidations of L- histidinol to L-histidinaldehyde and then to L-histidine

Reactions:
Water + NAD + Histidinal => 2 Hydrogen ion + NADH + L-Histidine

Metabolites:
Hydrogen ion; L-Histidinal; L-Histidine; L-Histidinol; NAD; NADH; Water

Gene Ontology:
Function: binding; catalytic activity; cation binding; histidinol dehydrogenase activity; ion binding; metal ion binding; NAD or NADH binding; nucleotide binding; oxidoreductase activity; oxidoreductase activity, acting on CH-OH group of donors; oxidoreductase activity, acting on the CH-OH group of donors, NAD or NADP as acceptor; transition metal ion binding; zinc ion binding
Process: cellular amino acid and derivative metabolic process; cellular amino acid metabolic process; cellular metabolic process; histidine biosynthetic process; histidine family amino acid metabolic process; histidine metabolic process; metabolic process; oxidation reduction